OptFlux repository model iCac802: genome-scale metabolic model of Clostridium acetobutylicum ATCC 824

The model has 1462 reactions, 1253 metabolites and 803 genes. Metabolites by compartment: cytoplasm 1137, extracellular 116.
The model file names no subsystems; reactions are grouped by the subsystem or pathway that their identifiers have in BiGG, VMH, KEGG or MetaCyc, so a group may be only a fragment of its pathway.

Subsystems (reactions, genes):
- Reactions with no subsystem: 1203, 665
- Transport: 142, 156
- Exchange and demand reactions: 117, 0

Biomass reaction (40) h2o + (40) atp + (3) PROTEIN_W + (0.06) dna + (4e-005) Lipoteichoic acid content + (0.092) Bacterial cell wall + (0.251) cpde0001 + (0.00102) Generic lipid content + (0.001) cpde0002 + (1) cpde0003 + (0.238) cll_414 --> (40) adp + (40) pi + Biomass: 40 H2O + 40 ATP + 0.251 cpde0001 + cpde0003 + 3 Protein + 0.238 RNA + 0.06 DNA + 0.00102 Generic lipid content + 0.092 Bacterial cell wall + 0.001 cpde0002 + 4e-05 Lipoteichoic acid content => 40 Phosphate + 40 ADP + Biomass